MNXR187740: 1-acyl-sn-glycero-3-phospho-D-myo-inositol acyltransferase

Reaction: L-1-phosphatidyl-inositols (MNXM1105988) + CoA (MNXM727276) = 1-Acylglycerophosphoinositol (MNXM1370033) + ACYL-COA (MNXM491059)
Not balanced or not checked.
Compounds:
- L-1-phosphatidyl-inositols (MNXM1105988; seedM:cpd27343), C11H16O13P*2, charge -1, SMILES [*]C(=O)OC[C@H](COP(=O)([O-])O[C@@H]1[C@H](O)[C@H](O)[C@@H](O)[C@H](O)[C@H]1O)OC([*])=O
- CoA (MNXM727276; chebi:57287), C21H32N7O16P3S, charge -4, SMILES CC(C)(COP(=O)([O-])OP(=O)([O-])OC[C@H]1O[C@@H](N2C=NC3=C2N=CN=C3N)[C@H](O)[C@@H]1OP(=O)([O-])[O-])[C@@H](O)C(=O)NCCC(=O)NCCS
- 1-Acylglycerophosphoinositol (MNXM1370033; seedM:cpd12399), C10H17O12P*, charge -1, SMILES [*]C(=O)OC[C@@H](O)COP(=O)([O-])O[C@@H]1[C@H](O)[C@H](O)[C@@H](O)[C@H](O)[C@H]1O
- ACYL-COA (MNXM491059; seedM:cpd22234), C22H31N7O17P3S*, charge -4, SMILES [*]C(=O)SCCNC(=O)CCNC(=O)[C@H](O)C(C)(C)COP(=O)([O-])OP(=O)([O-])OC[C@H]1O[C@@H](N2C=NC3=C(N)N=CN=C32)[C@H](O)[C@@H]1OP(=O)([O-])[O-]

The same reaction in each source database:
- ModelSEED rxn47968 (1-acyl-sn-glycero-3-phospho-D-myo-inositol acyltransferase): 1-Acylglycerophosphoinositol + ACYL-COA = CoA + L-1-phosphatidyl-inositols
